Activation of the TFAP2 (AP-2) family of transcription factors

Organism: Homo sapiens
Source: Reactome R-HSA-8866907; GO: positive regulation of transcription by RNA polymerase II (GO:0045944)

The helix-span-helix motif and the basic region of TFAP2 (AP-2) transcription factor family members TFAP2A, TFAP2B, TFAP2C, TFAP2D and TFAP2E enable dimerization and DNA binding. AP-2 dimers bind palindromic GC-rich DNA response elements that match the consensus sequence 5'-GCCNNNGGC-3' (Williams and Tjian 1991a, Williams and Tjian 1991b). Most of the AP-2 binding sites slightly differ from the consensus, and individual AP-2 family members may differ in their binding site preferences (McPherson and Weigel 1999, Orso et al. 2010). Transcriptional co-factors from the CITED family interact with the helix-span-helix (HSH) domain of TFAP2 (AP-2) family of transcription factors and recruit transcription co-activators EP300 (p300) and CREBBP (CBP) to TFAP2-bound DNA elements. CITED2 shows the highest affinity for TFAP2 proteins, followed by CITED4, while CITED1 interacts with TFAP2s with a very low affinity. Mouse embryos defective for CITED2 exhibit neural crest defects, cardiac malformations and adrenal agenesis, which can at least in part be attributed to a defective Tfap2 transactivation (Bamforth et al. 2001, Braganca et al. 2002, Braganca et al. 2003). DNA binding and transcriptional activity of TFAP2B homodimers is increased by binding to YEATS4 (GAS41) (Ding et al. 2006).
Evidence (PubMed): 16698963, 10497269, 12586840, 11694877, 11744733, 2010091, 1998122, 20525283

Part of: Transcriptional regulation by the AP-2 (TFAP2) family of transcription factors

Steps in order:

Step 1. TFAP2C translocates to the nucleus
Inputs: TFAP2C [cytosol]
Outputs: TFAP2C [nucleoplasm]
Inhibited by: TFAP2C:WWOX [cytosol] (active unit: WWOX)
Like other AP-2 (TFAP2) transcription factor family members, TFAP2C (AP-2 gamma) mainly localizes to the nucleus. WWOX inhibits nuclear translocation of TFAP2C (Aqeilan et al. 2004).
Where:
  TFAP2C:WWOX = complex of TFAP2C, WWOX
Evidence (PubMed): 15548692
Leads to: step 2

Step 2. AP-2 (TFAP2) transcription factors form homo- and heterodimers
Inputs: 2 TFAP2
Outputs: TFAP2 homo- and heterodimers
Location: nucleoplasm
AP-2 family transcription factors (TFAP2) bind palindromic DNA response elements as dimers. AP-2 family members are able to form homo- and heterodimers through the interaction of their C-terminal helix-span-helix (HSH) motifs. Both HSH motifs and centrally located basic regions are needed for DNA binding (Williams and Tjian 1991a, Williams and Tjian 1991b).
Where:
  TFAP2 = any of TFAP2A, TFAP2B, TFAP2C, TFAP2D, TFAP2E
  TFAP2 homo- and heterodimers = complex of 2 TFAP2
Evidence (PubMed): 2010091, 1998122
Leads to: step 4, step 3
Leads on, in another pathway, to: TFAP2A homodimer binds the VEGFA gene promoter (in TFAP2 (AP-2) family regulates transcription of growth factors and their receptors); TFAP2A homodimer binds the TGFA gene promoter (in TFAP2 (AP-2) family regulates transcription of growth factors and their receptors); TFAP2A,TFAP2C homodimers bind ESR1 promoter (in TFAP2 (AP-2) family regulates transcription of growth factors and their receptors); TFAP2C homodimer binds the EGFR gene promoter (in TFAP2 (AP-2) family regulates transcription of growth factors and their receptors); TFAP2A homodimer binds CDKN1A (p21) gene (in TFAP2 (AP-2) family regulates transcription of cell cycle factors); TFAP2A,TFAP2C homodimers bind the CGA gene (in TFAP2 (AP-2) family regulates transcription of growth factors and their receptors); KCTD15 binds TFAP2 homo- and heterodimers (in Negative regulation of activity of TFAP2 (AP-2) family transcription factors); NPM1 binds TFAP2A homodimer (in TFAP2A acts as a transcriptional repressor during retinoic acid induced cell differentiation); TFAP2A,TFAP2C homodimers bind the CGB gene promoter (in TFAP2 (AP-2) family regulates transcription of growth factors and their receptors); TFAP2A,(TFAP2B) homodimers bind the KIT gene promoter (in TFAP2 (AP-2) family regulates transcription of growth factors and their receptors); KCTD1 binds TFAP2 homo- and heterodimers (in Negative regulation of activity of TFAP2 (AP-2) family transcription factors); SUMOylation of TFAP2C with SUMO1 (in SUMOylation of transcription factors); TFAP2A,(TFAP2B,TFAP2C) homo- and heterodimers bind the ERBB2 gene promoter and recruit YY1 (in TFAP2 (AP-2) family regulates transcription of growth factors and their receptors); TFAP2C homodimer binds MYC and KDM5B (in TFAP2 (AP-2) family regulates transcription of cell cycle factors); SUMOylation of TFAP2A with SUMO1 (in SUMOylation of transcription factors); SUMOylation of TFAP2B with SUMO1 (in SUMOylation of transcription factors); DEK binds TFAP2A homodimers (in Transcriptional regulation by the AP-2 (TFAP2) family of transcription factors)

Step 3. TFAP2 homo- and heterodimers bind CITED and EP300/CREBBP
Inputs: TFAP2 homo- and heterodimers + CREBBP + EP300 + CITED2,CITED4,(CITED1)
Outputs: TFAP2 homo- and heterodimers:CITED2,CITED4,(CITED1):EP300:CREBBP
Location: nucleoplasm
Transcriptional co-factors from the CITED family interact with the helix-span-helix (HSH) domain of TFAP2 (AP-2) family of transcription factors and recruit transcription co-activators EP300 (p300) and CREBBP (CBP) to TFAP2-bound DNA elements. CITED2 shows the highest affinity for TFAP2 proteins, followed by CITED4, while CITED1 interacts with TFAP2s with a very low affinity. The interaction with CITED proteins was specifically demonstrated for TFAP2A (AP-2 alpha), TFAP2B (AP2-beta) and TFAP2C (AP-2 gamma), and is extrapolated to TFAP2D (AP2-delta) and TFAP2E (AP-2 epsilon) based on sequence similarity (Braganca et al. 2002, Braganca et al. 2003). Mouse embryos defective for CITED2 exhibit neural crest defects, cardiac malformations and adrenal agenesis, which can at least in part be attributed to defective Tfap2 transactivation (Bamforth et al. 2001).
Where:
  CITED2,CITED4,(CITED1) = any of CITED2, CITED4, CITED1
  TFAP2 homo- and heterodimers:CITED2,CITED4,(CITED1):EP300:CREBBP = complex of TFAP2 homo- and heterodimers, CREBBP, EP300, CITED2,CITED4,(CITED1)
Evidence (PubMed): 12586840, 11694877, 11744733
Leads on, in another pathway, to: TFAP2A,TFAP2C homodimers:CITED2 binds PITX2 gene promoter (in TFAP2 (AP-2) family regulates transcription of other transcription factors)

Step 4. TFAP2B homodimer binds YEATS4
Inputs: YEATS4 + TFAP2B homodimer
Outputs: TFAP2B homodimer:YEATS4
Location: nucleoplasm
TFAP2B (AP-2 beta) binds YEATS4 (GAS41). Formation of the TFAP2B:YEATS4 complex increases DNA binding and transcriptional activity of TFAP2B homodimers (Ding et al. 2006).
Where:
  TFAP2B homodimer = complex of 2 TFAP2B
  TFAP2B homodimer:YEATS4 = complex of YEATS4, TFAP2B homodimer
Evidence (PubMed): 16698963

Members (12): CITED1, CITED2, CITED4, CREBBP, EP300, TFAP2A, TFAP2B, TFAP2C, TFAP2D, TFAP2E, WWOX, YEATS4